MNXR193151: reaction in the MetaNetX namespace

Reaction: 1-hydroxy-5alpha-androstan-3,17-dione (MNXM1120467) + Acceptor (MNXM8975) = 5alpha-androstan-1,3,17-trione (MNXM1120468) + a reduced two electron carrier (MNXM36)
Not balanced or not checked.
Compounds:
- 1-hydroxy-5alpha-androstan-3,17-dione (MNXM1120467; chebi:157754), C19H28O3, charge 0, SMILES C[C@]12C(O)CC(=O)C[C@@H]1CC[C@@H]1[C@@H]2CC[C@]2(C)C(=O)CC[C@@H]12
- Acceptor (MNXM8975; keggC:C00028)
- 5alpha-androstan-1,3,17-trione (MNXM1120468; chebi:157755), C19H26O3, charge 0, SMILES C[C@]12C(=O)CC(=O)C[C@@H]1CC[C@@H]1[C@@H]2CC[C@]2(C)C(=O)CC[C@@H]12
- a reduced two electron carrier (MNXM36; metacycM:Donor-H2), H4*, charge 0, SMILES [H][*]([H])([H])[H]

The same reaction in each source database:
- MetaCyc RXN-21465: 1-hydroxyandrostan-3,17-dione + an oxidized electron carrier => androstan-1,3,17-trione + a reduced two electron carrier
